Enzyme: inositol 2-dehydrogenase
EC 1.1.1.18
Class: Oxidoreductases > Acting on the CH-OH group of donors > With NAD+ or NADP+ as acceptor
Systematic name: myo-inositol:NAD+ 2-oxidoreductase
Also called: myo-inositol 2-dehydrogenase; myo-inositol:NAD+ oxidoreductase; inositol dehydrogenase; myo-inositol dehydrogenase

Reaction
  myo-inositol + NAD+ = 2,4,6/3,5-pentahydroxycyclohexanone + NADH + H+

Reactions in KEGG
  myo-Inositol + NAD+ <=> 2,4,6/3,5-Pentahydroxycyclohexanone + NADH + H+ (R01183)

Substrates
  myo-inositol; NAD+

Products
  2,4,6/3,5-pentahydroxycyclohexanone; NADH; H+

Pathways
  Streptomycin biosynthesis (map00521)
  Inositol phosphate metabolism (map00562)
  Metabolic pathways (map01100)
  Biosynthesis of secondary metabolites (map01110)
  Microbial metabolism in diverse environments (map01120)

Orthologs
  myo-inositol 2-dehydrogenase / D-chiro-inositol 1-dehydrogenase (iolG, K00010)

History
  EC 1.1.1.18 created 1961

References
  Berman T and Magasanik B. The pathway of myo-inositol degradation in Aerobacter aerogenes. Dehydrogenation and dehydration. J Biol Chem 241:800-6 (1966) PMID:5905122
  LARNER J et al. Inositol dehydrogenase from Aerobacter aerogenes. Arch Biochem Biophys 60:352-63 (1956) PMID:13292912
  Vidal-Leiria M and van Uden N. Inositol dehydrogenase from the yeast Cryptococcus melibiosum. Biochim Biophys Acta 293:295-303 (1973) PMID:4351258
